Pathway figure: Major TGFB signaling pathways in vascular cells
Paper: Transforming growth factor-β and atherosclerosis: interwoven atherogenic and atheroprotective aspects. Ian Toma, et al. Cell Tissue Res. ;347(1):155-175. PMC4915479, F4
Automatic matches of the figure's words to Homo sapiens gene names (unchecked): RHO, ENG, TBR1, GRB2, TRAF6, SMURF2, NET1, GSK3B, CDC25A, CDK2, ATF2, LEF1
Automatic matches of the figure's words to Mus musculus gene names (unchecked): Rho, Eng, Tbr1, Grb2, Smad7, Traf6, Rhoa, Smurf2, Net1, Smad2, Smad3, Smad4, Cdc25a, Cdk2, Atf2, Myc, Lef1

Caption: Schematic diagram of the major TGF-β signaling pathways in vascular cells. TGF-β interacts with three types of cell-surface receptors: Type III receptors (TβR3) are proteoglycans, such as endoglin (ENG), which bind TGF-β and act as a peri-membraneous reservoir but have no known signaling functions; Type II receptors (TβR2) are constitutive serine-threonine kinases, which activate Type I receptors (TβR1), particularly ALK5, in tetrameric complexes induced by the TGF-β ligand. TβR1 phosphorylates receptor SMADs (SMAD2/3), which then bind to the common SMAD4 (SMAD4), are translocated to the nucleus and interact with a variety of cofactors to activate or repress transcription. In particular, c-Myc (C-Myc) can be repressed by SMAD3-containing complexes, whereas transcription of cyclin-dependent kinase (CDK) inhibitors such as p15, p21 and p27 can be directly activated or indirectly activated by c-Myc repression. In a SMAD-independent pathway (MAPK mitogen-activated protein kinase), TβR1 has a kinase-independent binding site for TRAF6, which ubiquinates and activates TGF-activated kinase 1 (TAK1) to influence signaling in the jun N-terminal kinase-1 (JNK) and MAPK pathways. In a third pathway (Rho), receptor activation can activate Rho GTPases, which couple to guanine nucleotide exchange factors (GEF), such as neuroepithelial transforming 1 (NET1), to activate Rho-associated coiled-coil containing protein kinase (ROCK) and Lim kinase, causing inactivation of cdc25a and CDK2, favoring cell cycle arrest
